Organism: Burkholderia
Source: RegPrecise 3
Regulator type: Transcription factor
Genomes: Burkholderia mallei ATCC 23344 (2 genes); Burkholderia xenovorans LB400 (3 genes); Burkholderia vietnamiensis G4 (3 genes); Burkholderia pseudomallei K96243 (3 genes); Burkholderia cepacia AMMD (4 genes); Burkholderia phymatum STM815 (7 genes); Burkholderia sp. 383 (4 genes)
Most common sites: ATCTGCTGCGCAAAA-(9)-ATCTGCTGCTTGTTG, ATCTGCTGCGCCCTT-(9)-ATCTGCTGCTTGTCC, GACTGCTACGTTCGA-(9)-AACTGCTACTTCTTT, ATCTGCTACCGCGAT-(9)-ATCTGCTACTTTTCA, GCGTGCTGCGCTAAA-(9)-AACTGCTTCTTTTTC, CACTGCTACGCTCGT-(9)-GTCTGCTGCTTTAAC

Regulated gene orthologs, most conserved first:
- cysI (Sulfite reductase [NADPH] hemoprotein beta-component (EC 1.8.1.2)): 7 of 7 genomes (BMA3052, Bxe_B0922, Bcep1808_6068, BPSL1319, Bamb_3929, Bphy_5829, Bcep18194_B1354)
- COG3749 (Oxidoreductase probably involved in sulfite reduction): 7 of 7 genomes (BMA3053, Bxe_B0921, Bcep1808_6067, BPSL1318, Bamb_3930, Bphy_5828, Bcep18194_B1353)
- PF11174 (Protein of unknown function DUF2970): 6 of 7 genomes (Bxe_B0923, Bcep1808_4100, BPSL1320, Bamb_5419, Bphy_3580, Bcep18194_B2437)
- COG0823 (Periplasmic component of the Tol biopolymer transport system): 2 of 7 genomes (Bamb_4499, Bcep18194_B0569)
- COG4943 (Predicted signal transduction protein containing sensor and EAL domains): 1 of 7 genomes (Bphy_6903)
- ydcR2 (Transcriptional regulator, GntR family): 1 of 7 genomes (Bphy_6902)

Regulog: YdcR - Burkholderia
Regulator family: GntR/MocR
